One subsystem of Koduru2022 - Lactobacillus fermentum ATCC 14931 (BioModels MODEL2210190004), a genome-scale metabolic model of Limosilactobacillus fermentum ATCC 14931: 94 reactions and 71 genes.

- H+ + 2 Pyruvate → (S)-2-Acetolactate + CO2 in the cytoplasm. acetolactate synthase (Also catalyzes ACHBS) (EC 4.1.3.18), encoded by COBRAProtein50.
- Chorismate + L-Glutamine → 4-amino-4-deoxychorismate + L-Glutamate in the cytoplasm. 4-amino-4-deoxychorismate synthase (EC 2.6.1.85), encoded by COBRAProtein65 or COBRAProtein64.
- ATP + Dihydropteroate + L-Glutamate → ADP + 7,8-Dihydrofolate + H+ + Phosphate in the cytoplasm. dihydrofolate synthase (EC 6.3.2.12), encoded by COBRAProtein178 or COBRAProtein177.
- 7,8-Dihydrofolate + H+ + NADPH → NADP+ + 5,6,7,8-Tetrahydrofolate in the cytoplasm. dihydrofolate reductase (EC 1.5.1.3), encoded by COBRAProtein176.
- 10-Formyltetrahydrofolate + 5-Amino-1-(5-Phospho-D-ribosyl)imidazole-4-carboxamide ⇌ 5-Formamido-1-(5-phospho-D-ribosyl)imidazole-4-carboxamide + 5,6,7,8-Tetrahydrofolate in the cytoplasm. phosphoribosylaminoimidazolecarboxamide formyltransferase (EC 2.1.2.3), encoded by COBRAProtein78.
- ATP + Formate + 5,6,7,8-Tetrahydrofolate → 10-Formyltetrahydrofolate + ADP + Phosphate in the cytoplasm. formate-tetrahydrofolate ligase (EC 6.3.4.3), encoded by COBRAProtein206.
- 10-Formyltetrahydrofolate + L-Methionyl-tRNA (Met) → N-Formylmethionyl-tRNA + 5,6,7,8-Tetrahydrofolate in the cytoplasm. Methionyl tRNA formyltransferase (EC 2.1.2.9), encoded by COBRAProtein213.
- 10-Formyltetrahydrofolate + N1-(5-Phospho-D-ribosyl)glycinamide ⇌ N2-Formyl-N1-(5-phospho-D-ribosyl)glycinamide + H+ + 5,6,7,8-Tetrahydrofolate in the cytoplasm. phosphoribosylglycinamide formyltransferase (EC 2.1.2.2), encoded by COBRAProtein234.
- N1-(5-Phospho-D-ribosyl)glycinamide + H2O + 5,10-Methenyltetrahydrofolate ⇌ N2-Formyl-N1-(5-phospho-D-ribosyl)glycinamide + 2 H+ + 5,6,7,8-Tetrahydrofolate in the cytoplasm. Phosphoribosylglycinamide formyltransferase (EC 2.1.2.2), encoded by COBRAProtein234.
- L-Serine + 5,6,7,8-Tetrahydrofolate ⇌ Glycine + H2O + 5,10-Methylenetetrahydrofolate in the cytoplasm. glycine hydroxymethyltransferase (EC 2.1.2.1), encoded by COBRAProtein236.
- Glycine + NAD+ + 5,6,7,8-Tetrahydrofolate ⇌ CO2 + 5,10-Methylenetetrahydrofolate + NADH + Ammonium in the cytoplasm. glycine synthase (EC 2.1.2.10), encoded by COBRAProtein56.
- 5-Methyltetrahydrofolate + NADP+ ⇌ 2 H+ + 5,10-Methylenetetrahydrofolate + NADPH in the cytoplasm. methylenetetrahydrofolate reductase (NADPH2) (EC 1.5.1.20), no gene assigned.
- 5,10-Methylenetetrahydrofolate + NADP+ → 5,10-Methenyltetrahydrofolate + NADPH in the cytoplasm. methylenetetrahydrofolate dehydrogenase (NADP) (EC 1.5.1.5), encoded by COBRAProtein337.
- H2O + 5,10-Methenyltetrahydrofolate ⇌ 10-Formyltetrahydrofolate + H+ in the cytoplasm. methenyltetrahydrofolate cyclohydrolase (EC 3.5.4.9), encoded by COBRAProtein337.
- H2O + 5,10-Methenyltetrahydrofolate ⇌ 5-Formyltetrahydrofolate + H+ in the cytoplasm. S Aminomethyldihydrolipoylprotein 6S tetrahydrofolate aminomethyltransferase (ammonia forming) (EC 2.1.2.10), encoded by COBRAProtein234.
- 3-Methyl-2-oxobutanoate + H2O + 5,10-Methylenetetrahydrofolate ⇌ 2-Dehydropantoate + 5,6,7,8-Tetrahydrofolate in the cytoplasm. 3-methyl-2-oxobutanoate hydroxymethyltransferase (EC 2.1.2.11), encoded by COBRAProtein78.
- 2-Dehydropantoate + H+ + NADPH → NADP+ + (R)-Pantoate in the cytoplasm. 2-dehydropantoate 2-reductase (EC 1.1.1.169), encoded by COBRAProtein187.
- 2-Dehydropantoate ⇌ 3-Methyl-2-oxobutanoate + Formaldehyde in the cytoplasm. 2 dehydropantoate formaldehyde lyase 3 methyl 2 oxobutanoate forming (EC 4.1.2.12), encoded by COBRAProtein78.
- ATP + L-Glutamate + 5,6,7,8-Tetrahydrofolate ⇌ ADP + H+ + Phosphate + Tetrahydrofolyl Glu 2 in the cytoplasm. Tetrahydrofolate:L-glutamate gamma-ligase (ADP-forming) (EC 6.3.2.17), encoded by COBRAProtein178 or COBRAProtein177.
- N-Formimidoyl-L-glutamate + H+ + 5,6,7,8-Tetrahydrofolate → 5-Formiminotetrahydrofolate + L-Glutamate in the cytoplasm. 5 Formiminotetrahydrofolate L glutamate N formiminotransferase (EC 2.1.2.5), encoded by COBRAProtein213.
- L-Glutamate + 2-Oxo-3-hydroxy-4-phosphobutanoate ⇌ 2-Oxoglutarate + O Phospho 4 hydroxy L threonine in the cytoplasm. phosphoserine transaminase (EC 2.6.1.52), encoded by COBRAProtein437.
- Glycine + NAD+ + thglu3 ⇌ CO2 + mlthglu3 + NADH + Ammonium in the cytoplasm. glycine synthase (EC 2.1.2.10), encoded by COBRAProtein56.
- mlthglu3 + NADP+ → methglu3 + NADPH in the cytoplasm. methylenefolylpolyglutamate dehydrogenase (NAD) (EC 1.5.1.5), encoded by COBRAProtein337.
- H2O + methglu3 ⇌ 10fthglu3 + H+ in the cytoplasm. methenylfolylpolyglutamate cyclohydrolase (EC 3.5.4.9), encoded by COBRAProtein337.
- L-Serine + thglu3 ⇌ Glycine + H2O + mlthglu3 in the cytoplasm. glycine hydroxymethyltransferase (EC 2.1.2.1), encoded by COBRAProtein236.
- MPT synthase sulfurylated small subunit (MoaD-SH) + 1-deoxy-D-xylulose 5-phosphate + Glycine + NADP+ → 4-Methyl-5-(2-phosphoethyl)-thiazole + MPT synthase small subunit MoaD + CO2 + 2 H2O + 2 H+ + NADPH in the cytoplasm. thiazole phosphate synthesis, encoded by COBRAProtein348.
- 2-Methyl-4-amino-5-hydroxymethylpyrimidine diphosphate + 4-Methyl-5-(2-phosphoethyl)-thiazole + H+ → Diphosphate + Thiamin monophosphate in the cytoplasm. thiamine-phosphate diphosphorylase (EC 2.5.1.3), encoded by COBRAProtein477.
- ATP + Thiamin monophosphate ⇌ ADP + Thiamine diphosphate in the cytoplasm. thiamine-phosphate kinase (EC 2.7.4.16), no gene assigned.
- H2O + Thiamine diphosphate → H+ + Phosphate + Thiamin monophosphate in the cytoplasm. Thiamin diphosphate phosphohydrolase (EC 3.6.1.15), encoded by COBRAProtein555.
- 5-amino-1-(5-phospho-D-ribosyl)imidazole + H2O → 4-Amino-5-hydroxymethyl-2-methylpyrimidine + Glycolaldehyde + 0.5 O2 + Phosphate in the cytoplasm. 4-amino-5-hydroxymethyl-2-methylpyrimidine synthetase, encoded by COBRAProtein77.
- 4-Amino-5-hydroxymethyl-2-methylpyrimidine + ATP → 4-Amino-2-methyl-5-phosphomethylpyrimidine + ADP + H+ in the cytoplasm. hydroxymethylpyrimidine kinase (ATP) (EC 2.7.1.49), encoded by COBRAProtein294.
- 4-Amino-2-methyl-5-phosphomethylpyrimidine + ATP → 2-Methyl-4-amino-5-hydroxymethylpyrimidine diphosphate + ADP in the cytoplasm. phosphomethylpyrimidine kinase (EC 2.7.4.7), encoded by COBRAProtein294.
- S-Adenosyl-L-methionine + Dethiobiotin + Reduced ferredoxin + [2Fe-2S] iron-sulfur cluster → Biotin + 5'-Deoxyadenosine + Oxidized ferredoxin + H+ + L-Methionine + [2Fe-1S] desulfurated iron-sulfur cluster in the cytoplasm. Biotin synthase (EC 2.8.1.6), encoded by COBRAProtein126 and COBRAProtein127.
- ATP + Biotin + H+ → Biotinyl 5 AMP + Diphosphate in the cytoplasm. biotin-[acetyl-CoA-carboxylase] ligase (EC 6.3.4.15), encoded by COBRAProtein124 and COBRAProtein123.
- Apo carboxylase + Biotinyl 5 AMP ⇌ AMP + Holo-carboxylase in the cytoplasm. Biotinyl-5'-AMP:apo-[carboxylase] ligase (AMP-forming) (EC 6.3.4.15), encoded by COBRAProtein124.
- Biocyt c + H2O ⇌ Biotin + L-Lysine in the cytoplasm. N6 D Biotinyl L lysine amidohydrolase (EC 3.5.1.12), encoded by COBRAProtein565.
- D-Ribulose 5-phosphate → 3,4-dihydroxy-2-butanone 4-phosphate + Formate + H+ in the cytoplasm. 3,4-Dihydroxy-2-butanone-4-phosphate (EC 4.1.99.12), encoded by COBRAProtein172.
- 4-(1-D-Ribitylamino)-5-aminouracil + 3,4-dihydroxy-2-butanone 4-phosphate → 6,7-Dimethyl-8-(1-D-ribityl)lumazine + 2 H2O + Phosphate in the cytoplasm. riboflavin synthase (EC 2.5.1.9), encoded by COBRAProtein452.
- 2 6,7-Dimethyl-8-(1-D-ribityl)lumazine → 4-(1-D-Ribitylamino)-5-aminouracil + Riboflavin in the cytoplasm. riboflavin synthase (EC 2.5.1.9), encoded by COBRAProtein452.
- H+ + NADPH + Riboflavin → NADP+ + Reduced riboflavin in the cytoplasm. flavin reductase (EC 1.5.1.30), encoded by COBRAProtein208 or COBRAProtein209.
- H+ + NADH + Riboflavin → NAD+ + Reduced riboflavin in the cytoplasm. flavin reductase (EC 1.5.1.30), encoded by COBRAProtein210.
- ATP + Riboflavin → ADP + flavin mononucleotide + H+ in the cytoplasm. riboflavin kinase (EC 2.7.1.26), encoded by COBRAProtein214.
- ATP + flavin mononucleotide + H+ → FAD + Diphosphate in the cytoplasm. FMN adenylyltransferase (EC 2.7.7.2), encoded by COBRAProtein214.
- flavin mononucleotide + H+ + NADPH → Reduced FMN + NADP+ in the cytoplasm. FMN reductase (NADPH) (EC 1.5.1.38), encoded by COBRAProtein208 or COBRAProtein209 or COBRAProtein215 or COBRAProtein140.
- flavin mononucleotide + H+ + NADH → Reduced FMN + NAD+ in the cytoplasm. FMN reductase (EC 1.5.1.42), encoded by COBRAProtein215 or COBRAProtein140.
- ATP + Formate + thglu3 → 10fthglu3 + ADP + Phosphate in the cytoplasm. formate-folylpolyglutamate ligase (EC 6.3.4.3), encoded by COBRAProtein206.
- Glyceraldehyde 3-phosphate + H+ + Pyruvate → CO2 + 1-deoxy-D-xylulose 5-phosphate in the cytoplasm. 1-deoxy-D-xylulose 5-phosphate synthase (EC 2.2.1.7), encoded by COBRAProtein199 or COBRAProtein198.
- Folate + NADPH → 7,8-Dihydrofolate + NADP+ in the cytoplasm. dihydrofolate reductase (EC 1.5.1.3), encoded by COBRAProtein176.
- 5-Formyltetrahydrofolate + ATP → ADP + 5,10-Methenyltetrahydrofolate + Phosphate in the cytoplasm. 5-formyltetrahydrofolate cyclo-ligase (EC 6.3.3.2), encoded by COBRAProtein217.
- GTP + H2O → 2-Amino-4-hydroxy-6-(erythro-1,2,3-trihydroxypropyl)dihydropteridine triphosphate + Formate + H+ in the cytoplasm. GTP cyclohydrolase I (EC 3.5.4.16), encoded by COBRAProtein278.
- 2-Amino-4-hydroxy-6-(erythro-1,2,3-trihydroxypropyl)dihydropteridine triphosphate + 3 H2O → 2-Amino-4-hydroxy-6-(D-erythro-1,2,3-trihydroxypropyl)-7,8-dihydropteridine + 2 H+ + 3 Phosphate in the cytoplasm. 2 Amino 4 hydroxy 6 erythro 1 2 3 trihydroxypropyl dihydropteridine triphosphate phosphohydrolase alkaline optimum (EC 3.1.3.1), encoded by COBRAProtein374.
- 2-Amino-4-hydroxy-6-(D-erythro-1,2,3-trihydroxypropyl)-7,8-dihydropteridine → 2-Amino-4-hydroxy-6-hydroxymethyl-7,8-dihydropteridine + Glycolaldehyde in the cytoplasm. dihydroneopterin aldolase (EC 4.1.2.25), encoded by COBRAProtein180.
- 2-Amino-4-hydroxy-6-hydroxymethyl-7,8-dihydropteridine + ATP → 2-Amino-4-hydroxy-6-hydroxymethyl-7,8-dihydropteridine diphosphate + AMP + H+ in the cytoplasm. 2-amino-4-hydroxy-6-hydroxymethyldihydropteridine diphosphokinase (EC 2.7.6.3), encoded by COBRAProtein295.
- 2-Amino-4-hydroxy-6-hydroxymethyl-7,8-dihydropteridine diphosphate + 4-Aminobenzoate → Dihydropteroate + Diphosphate in the cytoplasm. dihydropteroate synthase (EC 2.5.1.15), encoded by COBRAProtein183.
- 2-Amino-4-hydroxy-6-(erythro-1,2,3-trihydroxypropyl)dihydropteridine triphosphate + H2O → Dihydroneopterin monophosphate + Diphosphate in the cytoplasm. Dihydroneopterin triphosphate pyrophosphatase (EC 3.6.1.67), encoded by COBRAProtein374.
- GTP + 3 H2O → 2 5 Diamino 6 hydroxy 4 5 phosphoribosylamino pyrimidine + Formate + 2 H+ + Diphosphate in the cytoplasm. GTP cyclohydrolase II (EC 3.5.4.25), encoded by COBRAProtein172.
- 2 5 Diamino 6 hydroxy 4 5 phosphoribosylamino pyrimidine + H2O + H+ → 5-Amino-6-(5'-phosphoribosylamino)uracil + Ammonium in the cytoplasm. diaminohydroxyphosphoribosylaminopyrimidine deaminase (EC 3.5.4.26), encoded by COBRAProtein536.
- 5-Amino-6-(5'-phosphoribosylamino)uracil + H+ + NADPH → 5-Amino-6-(5'-phosphoribitylamino)uracil + NADP+ in the cytoplasm. 5-amino-6-(5-phosphoribosylamino)uracil reductase (EC 1.1.1.193), encoded by COBRAProtein536.
- 5-Amino-6-(5'-phosphoribitylamino)uracil + H2O → 4-(1-D-Ribitylamino)-5-aminouracil + Phosphate in the cytoplasm. pyrimidine phosphatase (EC 3.1.3.-), encoded by COBRAProtein413.
- 4-Methyl-5-(2-hydroxyethyl)-thiazole + ATP → 4-Methyl-5-(2-phosphoethyl)-thiazole + ADP + H+ in the cytoplasm. hydroxyethylthiazole kinase (EC 2.7.1.50), encoded by COBRAProtein285.
- ATP + NAD+ → ADP + H+ + NADP+ in the cytoplasm. NAD kinase (EC 2.7.1.23), encoded by COBRAProtein354.
- H+ + Menaquinone 7 + NADPH ⇌ fs_mqn3 + Menaquinol 7 + NADP+ in the cytoplasm. NAD(P)H dehydrogenase (quinone) (EC 1.6.5.2), encoded by COBRAProtein355 or COBRAProtein358 or COBRAProtein357 or COBRAProtein356.
- ATP + (R)-Pantothenate → D-4'-Phosphopantothenate + ADP + H+ in the cytoplasm. pantothenate kinase (EC 2.7.1.33), encoded by COBRAProtein417.
- D-4'-Phosphopantothenate + CTP + L-Cysteine → N-((R)-4-Phosphopantothenoyl)-L-cysteine + CDP + H+ + Phosphate in the cytoplasm. phosphopantothenate-cysteine ligase (EC 6.3.2.5), encoded by COBRAProtein419.
- N-((R)-4-Phosphopantothenoyl)-L-cysteine + H+ → CO2 + Pantetheine 4'-phosphate in the cytoplasm. phosphopantothenoylcysteine decarboxylase (EC 4.1.1.36), encoded by COBRAProtein419.
- ATP + H+ + Pantetheine 4'-phosphate ⇌ Dephospho-CoA + Diphosphate in the cytoplasm. pantetheine-phosphate adenylyltransferase (EC 2.7.7.3), encoded by COBRAProtein446.
- ATP + Dephospho-CoA → ADP + CoA + H+ in the cytoplasm. dephospho-CoA kinase (EC 2.7.1.24), encoded by COBRAProtein185.
- D-4'-Phosphopantothenate + ATP + L-Cysteine → N-((R)-4-Phosphopantothenoyl)-L-cysteine + AMP + H+ + Diphosphate in the cytoplasm. (R)-4'-Phosphopantothenate:L-cysteine ligase (EC 6.3.2.5), encoded by COBRAProtein419.
- ATP + Pyridoxal → ADP + 2 H+ + Pyridoxal 5'-phosphate in the cytoplasm. pyridoxal kinase (Pyridoxal) (EC 2.7.1.35), encoded by COBRAProtein447.
- ATP + Thiamin → AMP + H+ + Thiamine diphosphate in the cytoplasm. thiamine diphosphokinase (EC 2.7.6.2), encoded by COBRAProtein475.
- D-Erythrose 4-phosphate + H2O + NAD+ → 4-Phospho-D-erythronate + 2 H+ + NADH in the cytoplasm. erythrose-4-phosphate dehydrogenase (EC 1.2.1.72), encoded by COBRAProtein233.
- NMN [extracellular] → NMN [cytoplasm]. NMN permease, encoded by COBRAProtein523 or COBRAProtein524.
- ATP + H+ + NMN → NAD+ + Diphosphate in the cytoplasm. ATP nicotinamide nucleotide adenylyltransferase (EC 2.7.7.1), encoded by COBRAProtein366.
- ATP + N_Ribosylnicotinamide ⇌ ADP + H+ + NMN in the cytoplasm. ATP N ribosylnicotinamide 5 phosphotransferase (EC 2.7.1.22), encoded by COBRAProtein214.
- H+ + Malonyl acyl carrier protein + Malonyl-CoA methyl ester → CO2 + CoA + 3-Oxo-glutaryl-[acyl-carrier protein] methyl ester in the cytoplasm. 3-Oxo-glutaryl-[ACP] methyl ester synthase (EC 1.1.1.100), encoded by COBRAProtein40.
- H+ + NADPH + 3-Oxo-glutaryl-[acyl-carrier protein] methyl ester → 3-Hydroxyglutaryl-[acyl-carrier protein] methyl ester + NADP+ in the cytoplasm. 3-Oxo-glutaryl-[ACP] methyl ester reductase (EC 1.1.1.100), encoded by COBRAProtein38.
- 3-Hydroxyglutaryl-[acyl-carrier protein] methyl ester → Enoylglutaryl-[acyl-carrier protein] methyl ester + H2O in the cytoplasm. 3-Oxo-glutaryl-[ACP] methyl ester dehydratase (EC 4.2.1.59), encoded by COBRAProtein32.
- Enoylglutaryl-[acyl-carrier protein] methyl ester + H+ + NADH → Glutaryl-[acyl-carrier protein] methyl ester + NAD+ in the cytoplasm. Enoylglutaryl-[ACP] methyl ester reductase (EC 1.3.1.9), encoded by COBRAProtein368.
- Glutaryl-[acyl-carrier protein] methyl ester + H+ + Malonyl acyl carrier protein → acyl carrier protein + CO2 + 3-Oxo-pimeloyl-[acyl-carrier protein] methyl ester in the cytoplasm. 3-Oxo-pimeloyl-[ACP] methyl ester synthase (EC 2.3.1.41), encoded by COBRAProtein40.
- acyl carrier protein + H2O → apoprotein + H+ + Pantetheine 4'-phosphate in the cytoplasm. acyl carrier protein phosphodiesterase (EC 3.1.4.14), encoded by COBRAProtein58. Closed in the default model.
- apoprotein + CoA → acyl carrier protein + H+ + Adenosine 3',5'-bisphosphate in the cytoplasm. acyl-carrier protein synthase (EC 2.7.8.7), encoded by (COBRAProtein60 and COBRAProtein58) or (COBRAProtein59 and COBRAProtein58).
- H+ + NADPH + 3-Oxo-pimeloyl-[acyl-carrier protein] methyl ester → 3-Hydroxypimeloyl-[acyl-carrier protein] methyl ester + NADP+ in the cytoplasm. 3-Oxo-pimeloyl-[ACP] methyl ester reductase (EC 1.1.1.100), encoded by COBRAProtein38.
- 3-Hydroxypimeloyl-[acyl-carrier protein] methyl ester → Enoylpimeloyl-[acyl-carrier protein] methyl ester + H2O in the cytoplasm. 3-Oxo-pimeloyl-[ACP] methyl ester dehydratase (EC 4.2.1.59), encoded by COBRAProtein32.
- Enoylpimeloyl-[acyl-carrier protein] methyl ester + H+ + NADH → NAD+ + Pimeloyl-[acyl-carrier protein] methyl ester in the cytoplasm. Enoylpimeloyl-[ACP] methyl ester reductase (EC 1.3.1.9), encoded by COBRAProtein368.
- ATP + Pyridoxine ⇌ ADP + H+ + Pyridoxine 5'-phosphate in the cytoplasm. ATP:pyridoxine 5'-phosphotransferase (EC 2.7.1.35), encoded by COBRAProtein447 or COBRAProtein300.
- H2O + NAD+ → ADPribose + H+ + Nicotinamide in the cytoplasm. NAD Nucleotidase (EC 3.2.2.5), no gene assigned.
- H2O + Nicotinamide → Nicotinate + Ammonium in the cytoplasm. nicotinamidase (EC 3.5.1.19), encoded by COBRAProtein302.
- H+ + Nicotinate + 5-Phospho-alpha-D-ribose 1-diphosphate → Nicotinate D-ribonucleotide + Diphosphate in the cytoplasm. NAPRTase (EC 2.4.2.11), encoded by COBRAProtein360 or COBRAProtein361.
- ATP + H+ + Nicotinate D-ribonucleotide → Deamino-NAD+ + Diphosphate in the cytoplasm. nicotinate-nucleotide adenylyltransferase (EC 2.7.7.18), encoded by COBRAProtein366.
- ATP + Deamino-NAD+ + Ammonium → AMP + H+ + NAD+ + Diphosphate in the cytoplasm. NAD synthase (nh4) (EC 6.3.1.5), encoded by COBRAProtein359.
- ATP + Deamino-NAD+ + L-Glutamine + H2O → AMP + L-Glutamate + H+ + NAD+ + Diphosphate in the cytoplasm. NAD synthase (glutamine-hydrolysing) (EC 6.3.5.1), encoded by COBRAProtein359.
- ATP + H2O + Nicotinate + 5-Phospho-alpha-D-ribose 1-diphosphate → ADP + Nicotinate D-ribonucleotide + Phosphate + Diphosphate in the cytoplasm. nicotinic acid mononucleotide pyrophosphorylase (EC 2.4.2.11), encoded by COBRAProtein360 or COBRAProtein361.
- H2O + Pyridoxamine 5'-phosphate → Phosphate + Pyridoxamine in the cytoplasm. hypothetical enzyme (EC 3.1.3.74), no gene assigned.
- ATP + Pyridoxamine → ADP + H+ + Pyridoxamine 5'-phosphate in the cytoplasm. pyridoxal kinase (Pyridoxamine) (EC 2.7.1.35), encoded by COBRAProtein447.

Subsystem: Vitamin compounds metabolism